A compound

Properties:
Formula: C31H42N6O7
Exact mass: 610.3115
Mol weight: 610.70

Pathways:
Bile secretion (map04976)

The compound described above: BQ 123
KEGG compound C11587
Also called: Cyclo[D-trp-D-asp-L-pro-D-val-L-leu]

Cross-references:
CAS: 136553-81-6
PubChem: 13752
NIKKAJI: J449.797J
